# OhrR regulon

Organism: Bacillus pumilus SAFR-032
Source: RegPrecise 3
Regulator type: Transcription factor
Regulation mode: repressor
Size: 1 genes in 1 operons
Method: comparative genomics reconstruction; positions are relative to the first gene's start codon

Regulated operons:
- ohrA. Site: TAAATTGTGTACAATTCA at -58 (score 6.2). Genes: ohrA (BPUM_1211): Organic hydroperoxide resistance protein.

Biological process: Peroxide stress response
Effector: tert-Butyl hydroperoxide; Diamide; Cumene hydroperoxide; Hydrogen peroxide
Regulator family: MarR
Regulator locus tag: BPUM_1212
Regulog: OhrR - Bacillales
